MNXR186901: reaction in the MetaNetX namespace

Reaction: acetyl-CoA + (R)-dihydrolipoamide = CoA
Not balanced or not checked.
Compounds:
- acetyl-CoA (MNXM1104266; chebi:57288), C23H34N7O17P3S, charge -4, SMILES CC(=O)SCCNC(=O)CCNC(=O)[C@H](O)C(C)(C)COP(=O)([O-])OP(=O)([O-])OC[C@H]1O[C@@H](N2C=NC3=C2N=CN=C3N)[C@H](O)[C@@H]1OP(=O)([O-])[O-]
- (R)-dihydrolipoamide (MNXM1277; chebi:43711), C8H17NOS2, charge 0, SMILES NC(=O)CCCC[C@@H](S)CCS
- CoA (MNXM727276; chebi:57287), C21H32N7O16P3S, charge -4, SMILES CC(C)(COP(=O)([O-])OP(=O)([O-])OC[C@H]1O[C@@H](N2C=NC3=C2N=CN=C3N)[C@H](O)[C@@H]1OP(=O)([O-])[O-])[C@@H](O)C(=O)NCCC(=O)NCCS

The same reaction in each source database:
- ModelSEED rxn46490: Acetyl-CoA + Dihydrolipoamide = CoA
